OptFlux repository model iVS941: Vitamins and Cofactor Biosynthesis
Organism: Methanosarcina acetivorans C2A
8 reactions and 9 genes.
The model file names no subsystems; reactions are grouped by the subsystem or pathway that their identifiers have in BiGG, VMH, KEGG or MetaCyc, so a group may be only a fragment of its pathway.

reaction | equation | compartment | EC | gene rule | PMID
adenosylcobinamide phosphate synthase | adenosyl cobyric acid + D 1 Aminopropan 2 ol O phosphate + ATP → Adenosyl cobinamide phosphate + ADP + H + Phosphate | cytosol | 6.3.1.10 | MA_RS04890 | -
precorrin 4 C11 methyltransferase | S Adenosyl L methionine + cobalt precorrin 4 → S Adenosyl L homocysteine + cobalt precorrin 5 + H | cytosol | 2.1.1.133 | MA_RS22250 | -
precorrin 5 C1 methyltransferase | S Adenosyl L methionine + cobalt precorrin 5 + H2O → Acetaldehyde + S Adenosyl L homocysteine + cobalt precorrin 6 + H | cytosol | 2.1.1.- | MA_RS02720 | -
precorrin 6Y C5 15 methyltransferase decarboxylating | 2 S Adenosyl L methionine + cobalt dihydro precorrin 6 → 2 S Adenosyl L homocysteine + CO2 + cobalt precorrin 8 + H | cytosol | 2.1.1.132 | MA_RS02715 and cbiT | -
precorrin 8X methylmutase | cobalt precorrin 8 ⇌ Cobyrinate | cytosol | 5.4.99.60 | MA_RS22230 | -
Cob II yrinate a c diamide synthase glutamine hydrolysing | 2 ATP + Cobyrinate + 2 L Glutamine + H2O → 2 ADP + Cob II yrinate a c diamide + 2 L Glutamate + H + Diphosphate | cytosol | - | MA_RS00560 or cfbB | -
cob II yrinic acid a c diamide reductase | 2 Cob II yrinate a c diamide + Nicotinamide adenine dinucleotide reduced → 2 Cob I yrinate a c diamide + H + Nicotinamide adenine dinucleotide | cytosol | - | - | -
sirohydrochlorin cobaltochelatase | Co2 + dihydrosirohydrochlorin → cobalt precorrin 2 + 3 H | cytosol | 4.99.1.3 | cfbA or cfbA | -